# SETDB1
Organism: Homo sapiens
Modification: methylation
Protein name: Histone-lysine N-methyltransferase SETDB1

Substrates and sites (the sources may list a subunit or partner of the modifying enzyme):
H3-4: Lys10 [HPRD; PMID 11959841]